Reaction: Cyanidin 5-O-glucoside <=> Cyanidin 3,5-O-diglucoside
KEGG reaction R07909

## Equation
Cyanidin 5-O-glucoside <=> Cyanidin 3,5-O-diglucoside

## Compounds
- Cyanidin 3,5-O-diglucoside (C08639, C27H31O16)
- Cyanidin 5-O-glucoside (C16298, C21H21O11)

## Substrate-product pairs
- Cyanidin 3,5-O-diglucoside / Cyanidin 5-O-glucoside (RC00171)

## Pathways
- Anthocyanin biosynthesis (map00942)

## Enzymes
- (EC 2.4.1.-)

## Orthologs
- anthocyanidin 5,3-O-glucosyltransferase (GT1, K12938)

## Comment
- 3-glucosyltransferase
